Pathway figure: Active and inactive Wnt/Beta-catenin signaling
Paper: Making sense of Wnt signaling—linking hair cell regeneration to development. Lina Jansson, et al. Front Cell Neurosci. 2015;9:66. PMC4356074, Figure 1

Caption: Active and inactive Wnt/β-catenin signaling. In the absence of Wnt ligands, the destruction complex consisting of Axin, APC, GSK3β, and Dvl (Adenomatous polyposis coli, Glycogen synthase kinase 3β, and Disheveled) resides in the cytoplasm where it binds to and phosphorylates β-catenin (β-cat), leading to its degradation. In this “off” state, T cell factor/lymphoid enhancer-binding factor (TCF/LEF) is inactive due to its interaction with the repressor Groucho. The pathway is activated upon binding of Wnt ligands to the Frizzled receptors and the co-receptor lipoprotein receptor-related protein (LRP) 5/6, resulting in the sequestration of Axin, recruitment of Disheveled, and the disintegration of the destruction complex. Binding of R-spondins (R-spo) to Lgr4/5/6 receptor stabilizes Frizzled. Accumulation of cytoplasmic β-catenin allows it to translocate into the nucleus and bind the TCF/LEF family of transcription factors to upregulate Wnt target genes, including Axin2 and Lgr5.
